Transcription factor: MAX (MYC associated transcriptional regulator X)
Species: Homo sapiens
Database: HTRIdb
Content: experimentally verified transcription factor binding to human genes, grouped by technique and paper

Chromatin Immunoprecipitation, PMID 15021909 (2):
DDIT3 GADD45A

Electrophoretic Mobility Shift Assay, PMID 8262968 (1):
ODC1
